# Renal tubular acidosis
KEGG disease H02310
Category: Urinary system disease

Renal tubular acidosis (RTA) is characterized by metabolic acidosis, a severe disturbance of extracellular pH homeostasis, due to renal impaired acid excretion. RTA can be subcategorized into different disorders. Distal RTA (type 1) arises when the collecting duct fails to remove excess acid into the urine. Proximal RTA (type 2) is caused by an impairment of bicarbonate reabsorption in the proximal tubules. RTA type 3 is a mixed type that shares the features of both proximal and distal lesions. RTA type 4 is a heterogeneous group of disorders associated with hyperkalemia due to aldosterone deficiency or impairment in aldosterone molecular signaling.

[Genes]
- (type 1) SLC4A1 (solute carrier family 4 member 1 (Diego blood group))
- (type 1) ATP6V1B1 (ATPase H+ transporting V1 subunit B1)
- (type 1) ATP6V0A4 (ATPase H+ transporting V0 subunit a4)
- (type 2) SLC4A4 (solute carrier family 4 member 4)
- (type 3) CA2 (carbonic anhydrase 2)
- (type 4) SCNN1A (sodium channel epithelial 1 subunit alpha)
- (type 4) SCNN1B (sodium channel epithelial 1 subunit beta)
- (type 4) SCNN1G (sodium channel epithelial 1 subunit gamma)
- (type 4) NR3C2 (nuclear receptor subfamily 3 group C member 2)
- (type 4) WNK1 (WNK lysine deficient protein kinase 1)
- (type 4) WNK4 (WNK lysine deficient protein kinase 4)
- (type 4) KLHL3 (kelch like family member 3)
- (type 4) CUL3 (cullin 3)

[Pathways]
- Proximal tubule bicarbonate reclamation (hsa04964)
- Collecting duct acid secretion (hsa04966)
- Aldosterone-regulated sodium reabsorption (hsa04960)

[Drugs]
- Potassium citrate

[Subgroups]
- Distal renal tubular acidosis (RTA type 1)
- Proximal renal tubular acidosis (RTA type 2)
- Combined proximal and distal renal tubular acidosis
- Hyperkalemic distal renal tubular acidosis (RTA type 4)

[Classification]
- Human diseases in ICD-11 classification > 16 Diseases of the genitourinary system > Diseases of the urinary system > GB90  Certain specified disorders of kidney or ureter

[Cross-references]
- ICD-11: GB90.44
- MeSH: D000141

[References]
- Pereira PC et al. Molecular pathophysiology of renal tubular acidosis. Curr Genomics 10:51-9 (2009) doi:10.2174/138920209787581262
